C1a-C1a:C1z+*-*+C2c:*-*; C1x-C1b:C1z+*-*+O2b:C1y-C2b; C1x-C2b:*-*:C1x+C1z-C1b+C2c; C1y-C2b:C1z-*:C1x+C2y-C1b+C2c; C1z-C2b:C1a+C1x-*+*:C1x+C1z-C1b+C2c; C1z-C2c:C1y+C1z+*-*+*+C1a:C1a+C1x-C1a+C2b; C1z-C2c:C1z-*:C1a+C1x+C1z-C1a+C1b+C2b; C2x-C1b:*-*:C1x+C2y-C1b+C2c
KEGG reaction class RC02581 (atom-type changes at the reaction centre, the different atoms and the matched atoms)

## Substrate-product pairs
  trans,trans-Farnesyl diphosphate / (+)-alpha-Barbatene

## Reactions
  trans,trans-Farnesyl diphosphate <=> (+)-alpha-Barbatene + Diphosphate (R09614)

## Pathways
  Sesquiterpenoid and triterpenoid biosynthesis (rn00909)

## Orthologs
  (+)-alpha-barbatene/beta-chamigrene/thujopsene synthase [EC:4.2.3.69 4.2.3.78 4.2.3.79] (K15799)
